Methylation: reactions of human microbiome metabolites

Source: MiMeDB, the Microbial Metabolites Database

Reactions (main precursor => main product)
S-Adenosylmethionine => S-Adenosylhomocysteine; enzyme: Phosphatidyl-N-methylethanolamine N-methyltransferase; found in 1 microbe; source PathBank
S-Adenosylmethionine => S-Adenosylhomocysteine; enzyme: Phosphatidylethanolamine N-methyltransferase; found in 1 microbe; source PathBank
S-Adenosylmethionine => S-Adenosylhomocysteine; enzyme: Phosphatidylethanolamine N-methyltransferase; found in 1 microbe, among them Saccharomyces cerevisiae; source PathBank
PE(16:0/18:1(9Z)) => S-Adenosylhomocysteine; enzyme: Phosphatidylethanolamine N-methyltransferase; found in 1 microbe; source PathBank